glypican
Organism: Homo sapiens
Source: HGNC, locational category of intercellular communication
Parent category: cell surface

Members (6):
GPC1, GPC2, GPC3, GPC4, GPC5, GPC6